3-methoxy-4',5-dihydroxy-trans-stilbene + S-adenosyl-L-methionine = pterostilbene + S-adenosyl-L-homocysteine + H(+)
Rhea reaction RHEA:32107

Participants:
- 3-methoxy-4',5-dihydroxy-trans-stilbene: CHEBI:63672; formula C15H14O3, charge 0; SMILES COc1cc(O)cc(/C=C/c2ccc(O)cc2)c1
- S-adenosyl-L-methionine [S-adenosyl-L-methionine zwitterion]: CHEBI:59789; formula C15H23N6O5S, charge 1; SMILES C[S+](CC[C@H]([NH3+])C(=O)[O-])C[C@H]1O[C@@H](n2cnc3c(N)ncnc32)[C@H](O)[C@@H]1O
- pterostilbene: CHEBI:8630; formula C16H16O3, charge 0; SMILES COc1cc(/C=C/c2ccc(O)cc2)cc(OC)c1
- S-adenosyl-L-homocysteine [S-adenosyl-L-homocysteine zwitterion]: CHEBI:57856; formula C14H20N6O5S, charge 0; SMILES Nc1ncnc2c1ncn2[C@@H]1O[C@H](CSCC[C@H]([NH3+])C(=O)[O-])[C@@H](O)[C@H]1O
- H(+) [hydron]: CHEBI:15378; formula H, charge 1; SMILES [H+]
Reaction SMILES (left to right): COC1=CC(O)=CC(/C=C/C2=CC=C(O)C=C2)=C1.C[S+](CC[C@H]([NH3+])C(=O)[O-])C[C@H]1O[C@@H](N2C=NC3=C2N=CN=C3N)[C@H](O)[C@@H]1O>>COC1=CC(/C=C/C2=CC=C(O)C=C2)=CC(OC)=C1.NC1=NC=NC2=C1N=CN2[C@@H]1O[C@H](CSCC[C@H]([NH3+])C(=O)[O-])[C@@H](O)[C@H]1O.[H+]
Status: approved, chemically balanced.
Cross-references: MetaCyc RXN-11896; KEGG R09871
Comment: RHEA:32107 part of RHEA:32103

Literature: PMID:18799660
